Organism: Homo sapiens
Category: Metabolite Pathway / Drug Action

Compounds and other labels in the diagram:
Quetiapine

Pathway: Quetiapine Drug Metabolism Action Pathway (SMP0143642, PW145310)